Regulon: fliA regulon
Species: Escherichia coli str. K-12 substr. MG1655
Database: Abasy Atlas
Regulator gene: b1922, RNA polymerase sigma factor FliA

Activated targets (76):
- lolB (b1209), outer membrane lipoprotein, localization of lipoproteins in the outer membrane: weak evidence
- tap (b1885), methyl-accepting chemotaxis protein Tap: strong evidence
- tar (b1886), methyl-accepting chemotaxis protein Tar: strong evidence
- fliJ (b1942), flagellar biosynthesis protein FliJ: weak evidence
- flgL (b1083), flagellar biosynthesis; hook-filament junction protein: strong evidence
- fliT (b1926), flagellar biosynthesis protein FliT: strong evidence
- modA (b0763), molybdate ABC transporter - periplasmic binding protein: weak evidence
- prs (b1207), ribose-phosphate diphosphokinase: weak evidence
- fliD (b1924), flagellar cap protein FliD; filament capping protein; enables filament assembly: strong evidence
- yecF (b1915), predicted protein: weak evidence
- fliG (b1939), flagellar motor switch protein FliG: weak evidence
- motA (b1890), MotA protein, proton conductor component of motor; no effect on switching: weak evidence
- motB (b1889), MotB protein, enables flagellar motor rotation, linking torque machinery to cell wall: weak evidence
- ynjH (b1760), predicted protein: weak evidence
- cheR (b1884), chemotaxis protein methyltransferase/chemotaxis protein methyltransferase/chemotaxis protein methyltransferase/chemotaxis protein methyltransferase/chemotaxis protein methyltransferase: strong evidence
- ves (b1742), conserved protein: strong evidence
- fliZ (b1921), FliZ DNA-binding transcriptional regulator: strong evidence
- ycgR (b1194), molecular brake that regulates flagellar motility in response to c-di-GMP: weak evidence
- cheZ (b1881), CheZ: strong evidence
- cheY (b1882), chemotaxis regulator transmitting signal to flagellar motor component: strong evidence
- ykfF (b0249), CP4-6 prophage; predicted protein: weak evidence
- ykfG (b0247), CP4-6 prophage; predicted DNA repair protein: weak evidence
- motR, ncRNA: weak evidence
- cheB (b1883), CheB: strong evidence
- cheA (b1888), CheA(S): weak evidence
- oppC (b1245), murein tripeptide ABC transporter / peptide ABC transporter - putative membrane subunit: weak evidence
- ykfB (b0250), CP4-6 prophage; predicted protein: weak evidence
- fliN (b1946), flagellar motor switch protein FliN: strong evidence
- tsr (b4355), methyl-accepting chemotaxis protein Tsr: strong evidence
- ykfH (b4504), predicted protein: weak evidence
- ykfI (b0245), CP4-6 prophage; toxin of the YkfI-YafW toxin-antitoxin system: weak evidence
- tcyJ, cystine ABC transporter periplasmic binding protein: strong evidence
- fliX, ncRNA: strong evidence
- ygdB (b2824), predicted protein: weak evidence
- cheW (b1887), CheW: weak evidence
- ppdA (b2826), conserved protein: weak evidence
- ppdB (b2825), conserved protein: weak evidence
- ppdC (b2823), predicted protein: weak evidence
- fliQ (b1949), flagellar biosynthesis protein FliQ: strong evidence
- fliP (b1948), flagellar biosynthesis protein FliP: strong evidence
- fliS (b1925), flagellar biosynthesis protein FliS: strong evidence
- fliR (b1950), flagellar biosynthesis protein FliR: strong evidence
- fliM (b1945), flagellar motor switch protein FliM: strong evidence
- fliL (b1944), flagellar biosynthesis: strong evidence
- fliO (b1947), flagellar biosynthesis protein FliO: strong evidence
- modC (b0765), molybdate ABC transporter - ATP binding subunit: weak evidence
- fliI (b1941), flagellum-specific ATP synthase FliI: weak evidence
- oppD (b1246), murein tripeptide ABC transporter / peptide ABC transporter - putative ATP binding subunit: weak evidence
- fliK (b1943), flagellar hook-length control protein FliK: weak evidence
- oppF (b1247), murein tripeptide ABC transporter / peptide ABC transporter - putative ATP binding subunit: weak evidence
- fliE (b1937), flagellar basal-body protein FliE: weak evidence
- rdcB, regulator of diguanylate cyclase RdcB: weak evidence
- rdcA, regulator of diguanylate cyclase RdcA: weak evidence
- fliF (b1938), flagellar M-ring protein FliF; basal-body MS(membrane and supramembrane)-ring and collar protein: weak evidence
- fliA (b1922), RNA polymerase, sigma 28 (sigma F) factor: strong evidence
- ygbK (b2737), conserved protein: weak evidence
- fliC (b1923), flagellar biosynthesis; flagellin, filament structural protein: strong evidence
- oppA (b1243), peptide ABC transporter - periplasmic binding protein: weak evidence
- aer (b3072), aerotaxis sensor receptor, flavoprotein: strong evidence
- hemL (b0154), glutamate-1-semialdehyde aminotransferase: strong evidence
- flxA (b1566), Qin prophage; predicted protein: weak evidence
- yhiL (b4660), predicted protein: weak evidence
- recC (b2822), RecC: weak evidence
- pdeH, cyclic di-GMP phosphodiesterase PdeH: weak evidence
- modB (b0764), molybdate ABC transporter - membrane subunit: weak evidence
- trg (b1421), methyl-accepting chemotaxis protein Trg: strong evidence
- oppB (b1244), murein tripeptide ABC transporter / peptide ABC transporter - putative membrane subunit: weak evidence
- yafX (b0248), CP4-6 prophage; predicted protein: weak evidence
- yjcS (b4083), alkyl sulfatase: weak evidence
- flgK (b1082), flagellar biosynthesis, hook-filament junction protein 1: strong evidence
- ispE (b1208), 4-(cytidine 5'-diphospho)-2-C-methyl-D-erythritol kinase: weak evidence
- yafW (b0246), antitoxin of the YkfI-YafW toxin-antitoxin pair: weak evidence
- flgO, ncRNA: strong evidence
- flgN (b1070), flagellar biosynthesis protein FlgN: strong evidence
- flgM (b1071), anti-sigma factor for FliA (σ28): strong evidence
- fliH (b1940), flagellar biosynthesis protein FliH: weak evidence
